Text mining of the figure suggests these Homo sapiens genes: TRADD, FADD, ADAM17, TRAF2, TAB2, JUN, TRAF1, TRAF3, TRAF4, FOS

Caption: Pathways leading to Eiger-Grnd/Wgn-mediated signaling collated from TNF-TNFR and Eiger-Wgn-mediated signaling pathways obtained from the KEGG database– and validated using other sources,. Red stars represent the disrupted genes in the IndCh genome, purple star is the gene missing in IndCh but present in IndInt, blue stars are the missing pathway genes in all four assembled An. stephensi genomes. The inset table shows the status of the genes in all 4 strains (IndInt, IndCh, UCI and STE2) of An. stephensi for which a high-quality genome is available.
Paper: Identification of a TNF-TNFR-like system in malaria vectors (Anopheles stephensi) likely to influence Plasmodium resistance. Subhashini Srinivasan, et al. Sci Rep. 2022;12:19079. PMC9646898, F4
Pathway figure: Identification of a TNF-TNFR-like system in malaria vectors (Anopheles stephensi) likely to influence Plasmodium resistance
